# Micafungin sodium (JAN/USAN)
KEGG drug D02465
Also called: Funguard (TN); Mycamine (TN)

## Properties
* Formula: C56H70N9O23S. Na
* Exact mass: 1291.4203
* Mol weight: 1292.26

## Efficacy
* Antifungal, Cell wall biosynthesis inhibitor

## Diseases
* Candidiasis

## Targets
* beta-1,3-glucan synthase

## Pathways of the targets
* Starch and sucrose metabolism (ko00500)

## Interactions
* DDI search

## Classification
* Anatomical Therapeutic Chemical (ATC) classification > J ANTIINFECTIVES FOR SYSTEMIC USE > J02 ANTIMYCOTICS FOR SYSTEMIC USE > J02A ANTIMYCOTICS FOR SYSTEMIC USE > J02AX Other antimycotics for systemic use > J02AX05 Micafungin
* USP drug classification > Antifungals > Micafungin
* Therapeutic category of drugs in Japan > 6  Agents against pathologic organisms and parasites > 61  Antibiotics > 617  Acting mainly on mold > 6179  Others
* Antimicrobials > Antifungals > Cell membrane function inhibitor > Echinocandin
* New drug approvals in the USA [br08319.html] > New molecular entities and new therapeutic biological products
* New drug approvals in Europe [br08329.html] > European public assessment reports (EPAR) authorised medicine
* New drug approvals in Japan [br08318.html] > Drugs with new active ingredients
* New drug approvals in the USA, Europe and Japan [br08328.html] > Approval dates by FDA, EMA and PMDA

## Comment
* Echinocandins
* Treatment of Aspergillus and Candida fungal infections
* Same as: C15819
* Therapeutic category: 6179
* ATC code: J02AX05
* Chemical structure group: DG00637
* Product (DG00637): D02465<JP/US> D11010<JP>

## Cross-references
* CAS: 208538-73-2
* PubChem: 7849521
* ChEBI: 80105
* LigandBox: D02465
* NIKKAJI: J1.856.181F
